MNXR199795: reaction in the MetaNetX namespace

Reaction: malonyl-CoA + propanoyl-[SpnA polyketide synthase] + 2 H(+) + NADPH = CO2 + 3-hydroxy-pentanoyl-[SpnA polyketide synthase] + NADP(+) + CoA
Mass and charge balanced.

The same reaction in each source database:
- MetaCyc RXN-23104: malonyl-CoA + propanoyl-[SpnA polyketide synthase] + NADPH + 2 H+ => 3-hydroxy-pentanoyl-[SpnA polyketide synthase] + coenzyme A + CO2 + NADP+
